ABA biosynthesis pathway in higher plants
A Novel Inhibitor of 9-cis-Epoxycarotenoid Dioxygenase in Abscisic Acid Biosynthesis in Higher Plants. Sun-Young Han, et al. Plant Physiol. 2004 Jul;135(3):1574-1582. PMC519072, Figure 1

ABA biosynthesis pathway in higher plants. ABA is derived from C40-carotenoids, such as 9-cis-violaxanthin and 9′-cis-neoxanthin, via the oxidative cleavage catalyzed by NCED. This step is the key regulatory step in the ABA biosynthesis pathway.
